Cytochrome P450 family 1
Organism: Homo sapiens
Source: HGNC, mainclass

Members (3):
1. CYP1A1, CYP1A2, CYP1B1